Possible Homo sapiens genes, matched automatically to the figure's text: EGF, SHOC2, LGALS3BP

Caption: Schematic model recapitulating the role Shoc2 plays in controlling ERK1/2 activity. Shoc2 routes signals of the ERK1/2 pathway activated by EGFR for transcription of late response genes. Loss of Shoc2-mediated ERK1/2 signals affects crosstalk with other signaling pathways and transcription of various substrates, including LGALS3BP.
Paper: Shoc2-tranduced ERK1/2 motility signals – novel insights from functional genomics. Myoungkun Jeoung, et al. Cell Signal. ;28(5):448-459. PMC4788539, F7
Pathway figure: Schematic model recapitulating the role Shoc2 plays in controlling ERK1/2 activity
